Pathway: chorismate biosynthesis
Organism: Phocaeicola vulgatus (strain ATCC 8482 / DSM 1447 / JCM 5826 / CCUG 4940 / NBRC 14291 / NCTC 11154) (Bacteroides vulgatus)

Class: Metabolic intermediate biosynthesis

Sub-pathway: chorismate from D-erythrose 4-phosphate and phosphoenolpyruvate
Step 5 of 7: Shikimate kinase, gene aroK (BVU_1336), UniProt A6L011, EC 2.7.1.71
  shikimate + ATP = 3-phosphoshikimate + ADP + H(+) [RHEA:13121]
  Cofactors: Mg(2+)
  Location: Cytoplasm
  Evidence for the pathway: by sequence model
Step 7 of 7: Chorismate synthase, gene aroC (BVU_2537), UniProt A6L3D0, EC 4.2.3.5
  5-O-(1-carboxyvinyl)-3-phosphoshikimate = chorismate + phosphate [RHEA:21020]
  Cofactors: FMNH2
  Evidence for the pathway: by sequence model
